Organism: Escherichia coli K-12
Assembly: Heterotetramer

Components:
- pyridoxal 5'-phosphate(2-) (CHEBI:597326)
- csdE (Sulfur acceptor protein CsdE, UniProt P0AGF2), 2 copies
- csdA (Cysteine desulfurase CsdA, UniProt Q46925), 2 copies

EC: 2.8.1.7
Rhea reactions: RHEA:43892
PDB structures: 4lw4, 5FT8
Evidence: physical interaction evidence used in manual assertion (ECO:0000353); intact:EBI-8852595
References: PMID 20054882, PMID 15901727

Complex: cdsA-cdsE complex
Complex Portal accession: CPX-2138
Also called: CdsA-CdsE L-cysteine desulfurase complex; CdsA-CdsE sulfur transferase complex

Acts as a L-cysteine desulfurase and sufurtransferase. csdA desulfurases L-cysteine to produce L-alanine atomic sulfur (in the form of a persulfide). It transfers the sulfur to csdE which increases the cysteine desulfurase activity of csdA. csdE accepts the sulfur on Cys-61. While the csdE dimer can be isolated in vitro it is uncertain whether it also exists on its own in vivo.

Gene Ontology: sulfurtransferase activity (GO:0016783); sulfur compound transport (GO:0072348); sulfur compound binding (GO:1901681); L-cysteine desulfurase complex (GO:1990221); sulfurtransferase complex (GO:1990228); cysteine desulfurase activity (GO:0031071); L-cysteine binding (GO:1902485); L-cysteine catabolic process (GO:0019448)